Reaction: 2-trans,6-trans-farnesyl diphosphate(3-) (CHEBI:175763) + 8 2-trans,6-trans-farnesyl diphosphate(3-) (CHEBI:175763) => ditrans,polycis-undecaprenyl diphosphate(3-) (CHEBI:58405) + 8 diphosphate(3-) (CHEBI:33019)

Mechanism proposal 1 (rating 3 of 3): The Mg dependent reaction begins with the elimination of a diphosphate ion from an allylic diphosphate to form an allylic cation at the C1 position. This cation is then attacked by the pi electrons at the C4' of the IPP with the formation of a new C-C bond between C1 and C4'. Several residues are involved in orientating the substrate molecule the direction necessary for stereospecific condensation with IPP to occur. It is still undecided whether the reaction proceeds via an ionization condensation elimination mechanism, where the carbocation is formed first, or by a concerted SN2 like mechanism where the abstraction of a proton from the C2 of IPP initiates the reaction. The residues implicated in an SN2 mechanism have been included in this annotation, although information on the alternative pathway can be found in the appended references. The crystal structure does not include the Mg metal or residues 74 to 85, and so Asn77, acting as a general base to IPP and Trp78, which orientates the diphosphate towards stereospecific condensation with IPP cannot be included in the annotation. The metal enhances the reactivity of the farnesyl pyrophosphate by polarising the O1-C'1 bond. The metal also acts to stabilise the resulting anion.
Step 1. 
References: (PMID:11098133); (PMID:11346651); (PMID:15788389); (PMID:15044730); (PMID:12756244); (PMID:11581264); (PMID:21294851); (PMID:11076526); (PMID:20828539); (PMID:11287651)

Catalytic residues:
- Leu140 (Leu140 in PDB 1f75 chain A, CATH 3.40.1180.10): 
- Asp29 (Asp29 in PDB 1f75 chain A, CATH 3.40.1180.10): electrostatic stabiliser
- His46 (His46 in PDB 1f75 chain A, CATH 3.40.1180.10): proton shuttle (general acid/base)

The enzyme is ditrans,polycis-undecaprenyl-diphosphate synthase [(2E,6E)-farnesyl-diphosphate specific] (EC 2.5.1.31), M-CSA entry 543. Reference protein: uppS (O82827) of Micrococcus luteus (Micrococcus lysodeikticus).
Undecaprenyl diphosphate synthases catalyse the sequential condensation of isopentyl diphosphate (IPP) with allylic disphosphates. The reaction generates linear prenyl diphosphates within the biosynthetic pathway of isoprenoid compounds; components which are essential to cell machinery such as cholesterol, carotenoids and dolichols. This reactions proceed through very similar mechanisms, although the enzymes differ with respect to the stereochemistry and chain length of their products. The enzyme in question is an example of the cis subclass.
